MNXR99799: reaction in the MetaNetX namespace

Reaction: UDP + Lnl3n3m2masn = UDP-alpha-D-galactose + Nl3n3m2masn
Not balanced or not checked.
Compounds:
- UDP (MNXM1102128; chebi:58223), C9H11N2O12P2, charge -3, SMILES O=C1C=CN([C@@H]2O[C@H](COP(=O)([O-])OP(=O)([O-])[O-])[C@@H](O)[C@H]2O)C(=O)N1
- Lnl3n3m2masn (MNXM164899; biggM:lnl3n3m2masn)
- UDP-alpha-D-galactose (MNXM1104754; chebi:66914), C15H22N2O17P2, charge -2, SMILES O=C1C=CN([C@@H]2O[C@H](COP(=O)([O-])OP(=O)([O-])O[C@H]3O[C@H](CO)[C@H](O)[C@H](O)[C@H]3O)[C@@H](O)[C@H]2O)C(=O)N1
- Nl3n3m2masn (MNXM165017; biggM:nl3n3m2masn)

The same reaction in each source database:
- BiGG G14N7g: H+ + UDP C9H11N2O12P2 + Lnl3n3m2masn[g] = UDPgalactose + Nl3n3m2masn[g]
